Glycogen biosynthesis in Shigella boydii serotype 18 (strain CDC 3083-94 / BS512)

Class: Glycan biosynthesis

Member: Glycogen synthase, gene glgA (SbBS512_E3895), UniProt B2U4G3, EC 2.4.1.21
  [(1->4)-alpha-D-glucosyl](n) + ADP-alpha-D-glucose = [(1->4)-alpha-D-glucosyl](n+1) + ADP + H(+) [RHEA:18189]
  Function: Synthesizes alpha-1,4-glucan chains using ADP-glucose.
  Evidence for the pathway: by sequence model
Member: Glucose-1-phosphate adenylyltransferase, gene glgC (SbBS512_E3894), UniProt B2U4G2, EC 2.7.7.27
  alpha-D-glucose 1-phosphate + ATP + H(+) = ADP-alpha-D-glucose + diphosphate [RHEA:12120]
  Regulation: Allosterically activated by fructose-1,6-bisphosphate (F16BP) and inhibited by AMP.
  Evidence for the pathway: by sequence model
